MNXR163324: Dagpf204182tg

Reaction: Diacylglycerol(plasmodium,C20:4,C18:2) [side 1] = Diacylglycerol(plasmodium,C20:4,C18:2) [side 2]
Mass and charge balanced. Transport between compartments.

The same reaction in each source database:
- BiGG dag_pf_20_4_18_2tg (Dagpf204182tg): Diacylglycerol(plasmodium,C20:4,C18:2) [Golgi] = Diacylglycerol(plasmodium,C20:4,C18:2) [cytosol]
